L-threonine degradation via oxydo-reductase pathway in Coxiella burnetii (strain CbuG_Q212) (Coxiella burnetii (strain Q212))

Class: Amino-acid degradation

Sub-pathway: glycine from L-threonine
Step 1 of 2: L-threonine 3-dehydrogenase, gene tdh (CbuG_1900), UniProt B6J2S1, EC 1.1.1.103
  L-threonine + NAD(+) = (2S)-2-amino-3-oxobutanoate + NADH + H(+) [RHEA:13161]
  Cofactors: Zn(2+)
  Location: Cytoplasm
  Function: Catalyzes the NAD(+)-dependent oxidation of L-threonine to 2-amino-3-ketobutyrate.
  Evidence for the pathway: by sequence model
